Valine degradation

Source: MetaCrop pathway diagram (crop plants)
Compartment: mitochondrion

Processes:
1. CoA + S-(2-methylpropanoyl)- dihydrolipoamide-E <=> lipoamide-E + isobutyryl-CoA
   catalysed by: dihydrolipoyllysine-residue (2-methylpropanoyl)transferase (EC 2.3.1.168)
2. FAD + isobutyryl-CoA + H+ <=> FADH2 + methacrylyl-CoA
   catalysed by: EC 1.3.99.3 (now EC 1.3.8.7, 1.3.8.8 and 1.3.8.9)
3. H2O + methacrylyl-CoA <=> (S)-3-hydroxyisobutyryl-CoA
   catalysed by: enoyl-CoA hydratase (EC 4.2.1.17)
4. H2O + (S)-3-hydroxyisobutyryl-CoA <=> CoA + 3-hydroxyisobutyrate
   catalysed by: 3-hydroxyisobutyryl-CoA hydrolase (EC 3.1.2.4)
5. NAD+ + 3-hydroxyisobutyrate <=> (S)-methylmalonate-semialdehyde + NADH
   catalysed by: 3-hydroxyisobutyrate dehydrogenase (EC 1.1.1.31)
6. CoA + NAD+ + (S)-methylmalonate-semialdehyde <=> CO2 + NADH + Propionyl-CoA
   catalysed by: methylmalonate-semialdehyde dehydrogenase (CoA acylating) (EC 1.2.1.27)
7. S-(2-methylpropanoyl)- dihydrolipoamide-E + thiamine diphosphate <=> 2-methyl-1-hydroxypropyl-thiamin diphosphate + lipoamide-E
   catalysed by: 3-methyl-2-oxobutanoate dehydrogenase (2-methylpropanoyl-transferring) (EC 1.2.4.4)
8. NADH + H+ + lipoamide-E <=> NAD+ + dihydrolipoamide-E
   catalysed by: dihydrolipoyl dehydrogenase (EC 1.8.1.4)
9. L-valine + 2-oxoglutarate <=> L-glutamate + 3-methyl-2-oxobutanoate
   catalysed by: branched-chain-amino-acid transaminase (EC 2.6.1.42)
10. 3-methyl-2-oxobutanoate + thiamine diphosphate <=> 2-methyl-1-hydroxypropyl-thiamin diphosphate + CO2
   catalysed by: 3-methyl-2-oxobutanoate dehydrogenase (2-methylpropanoyl-transferring) (EC 1.2.4.4)
